MNXR207229: reaction in the MetaNetX namespace

Reaction: (R)-3-hydroxybutanoate [side 1] + (2S)-hydroxybutanoate [side 2] = (R)-3-hydroxybutanoate [side 2] + (2S)-hydroxybutanoate [side 1]
Mass and charge balanced. Transport between compartments.
Compounds:
- (R)-3-hydroxybutanoate (MNXM1104965; chebi:10983), C4H7O3, charge -1, SMILES C[C@@H](O)CC(=O)[O-]
- (2S)-hydroxybutanoate (MNXM1363881; chebi:73709), C4H7O3, charge -1, SMILES CC[C@H](O)C(=O)[O-]

The same reaction in each source database:
- VMH r2133: 2-Hydroxybutyrate [cytosol] + (R)-3-hydroxybutyrate [extracellular] => 2-Hydroxybutyrate [extracellular] + (R)-3-hydroxybutyrate [cytosol]
